A KEGG ortholog group

## Reactions catalysed
- Phylloquinone + Oxidized dithiothreitol + H2O <=> Vitamin K1 epoxide + Dithiothreitol (R03511)
- Vitamin K + Oxidized dithiothreitol + H2O <=> Vitamin K epoxide + Dithiothreitol (R03645)
- 2,3-Epoxymenaquinone + Dithiothreitol <=> Menaquinone + Oxidized dithiothreitol + H2O (R09992)

## Pathways
- Ubiquinone and other terpenoid-quinone biosynthesis (map00130)
- Metabolic pathways (map01100)
- Biosynthesis of secondary metabolites (map01110)
- Biosynthesis of cofactors (map01240)

## Diseases
- Combined deficiency of vitamin K-dependent clotting factors (H00995)
- Coumarin resistance (H01205)

## Functional classification
- Enzymes > 1. Oxidoreductases > 1.17  Acting on CH or CH2 groups > 1.17.4  With a disulfide as acceptor > 1.17.4.4  this ortholog

This ortholog is vitamin-K-epoxide reductase (warfarin-sensitive).
KEGG ortholog K05357
Symbol: VKORC1
EC: 1.17.4.4

## Genes in model organisms
- Homo sapiens (human): VKORC1L1, VKORC1
- Mus musculus (house mouse): Vkorc1, Vkorc1l1
- Drosophila melanogaster (fruit fly): Vkor
- Rattus norvegicus (rat): Vkorc1, Vkorc1l1
- Danio rerio (zebrafish): vkorc1, vkorc1l1

## Cross-references
- GO: 0047057

## References
- Rost S et al. Mutations in VKORC1 cause warfarin resistance and multiple coagulation factor deficiency type 2. Nature 427:537-41 (2004) doi:10.1038/nature02214
- Tie JK et al. Functional study of the vitamin K cycle in mammalian cells. Blood 117:2967-74 (2011) doi:10.1182/blood-2010-08-304303
